NR1H3, nuclear receptor subfamily 1, group H, member 3 (Macaca mulatta)
============================================================

Lipid-related gene in the LIPID MAPS Proteome Database (LMP014426). Gene ID 713679. UniProt F6ST13, F6T760, F6ST28.

Alternate names: nuclear receptor subfamily 1, group H, member 3;
Map Location: chromosome:14
Similarity: Belongs to the nuclear hormone receptor family.
Similarity: Contains nuclear receptor DNA-binding domain.
KEGG pathways: Hepatitis C; Non-alcoholic fatty liver disease (NAFLD); PPAR signaling pathway
GO function: sequence-specific DNA binding (IEA); sequence-specific DNA binding transcription factor activity (IEA); steroid hormone receptor activity (IEA); zinc ion binding (IEA)
GO process: transcription, DNA-templated (IEA)
GO component: nucleus (IEA)
Domains: Liver X receptor; Nuclear hormone receptor, ligand-binding; Nuclear hormone receptor, ligand-binding, core; Steroid hormone receptor; Zinc finger, NHR/GATA-type; Zinc finger, nuclear hormone receptor-type